MNXR115331: glycoprotein endo-alpha-1,2-mannosidase

Reaction: alpha-D-glucosyl-(1->3)-alpha-D-mannose + Man8(GlcNAc)2-[protein] (isomer 8A1,2,3B1,2) = GlcMan9(GlcNAc)2-[protein] + H2O
Mass and charge balanced.
Compounds:
- alpha-D-glucosyl-(1->3)-alpha-D-mannose (MNXM18104; metacycM:CPD-13557), C12H22O11, charge 0, SMILES OC[C@H]1O[C@H](O[C@@H]2[C@H](O)[C@@H](O)O[C@H](CO)[C@H]2O)[C@H](O)[C@@H](O)[C@@H]1O
- Man8(GlcNAc)2-[protein] (isomer 8A1,2,3B1,2) (MNXM743934; metacycM:Man8-GlcNAc2-protein-A123B12), C68H112N4O52*2, charge 0, SMILES [*]N[C@@H](CC(=O)N[C@@H]1O[C@H](CO)[C@@H](O[C@@H]2O[C@H](CO)[C@@H](O[C@@H]3O[C@H](CO[C@H]4O[C@H](CO[C@H]5O[C@H](CO)[C@@H](O)[C@H](O)[C@@H]5O[C@H]5O[C@H](CO)[C@@H](O)[C@H](O)[C@@H]5O)[C@@H](O)[C@H](O[C@H]5O[C@H](CO)[C@@H](O)[C@H](O)[C@@H]5O[C@H]5O[C@H](CO)[C@@H](O)[C@H](O)[C@@H]5O)[C@@H]4O)[C@@H](O)[C@H](O[C@H]4O[C@H](CO)[C@@H](O)[C@H](O)[C@@H]4O[C@H]4O[C@H](CO)[C@@H](O)[C@H](O)[C@@H]4O)[C@@H]3O)[C@H](O)[C@H]2NC(C)=O)[C@H](O)[C@H]1NC(C)=O)C([*])=O
- GlcMan9(GlcNAc)2-[protein] (MNXM743895; metacycM:GlcMan9GlcNAc2-proteins), C80H132N4O62*2, charge 0, SMILES [*]N[C@@H](CC(=O)N[C@@H]1O[C@H](CO)[C@@H](O[C@@H]2O[C@H](CO)[C@@H](O[C@@H]3O[C@H](CO[C@H]4O[C@H](CO[C@H]5O[C@H](CO)[C@@H](O)[C@H](O)[C@@H]5O[C@H]5O[C@H](CO)[C@@H](O)[C@H](O)[C@@H]5O)[C@@H](O)[C@H](O[C@H]5O[C@H](CO)[C@@H](O)[C@H](O)[C@@H]5O[C@H]5O[C@H](CO)[C@@H](O)[C@H](O)[C@@H]5O)[C@@H]4O)[C@@H](O)[C@H](O[C@H]4O[C@H](CO)[C@@H](O)[C@H](O)[C@@H]4O[C@H]4O[C@H](CO)[C@@H](O)[C@H](O)[C@@H]4O[C@H]4O[C@H](CO)[C@@H](O)[C@H](O[C@H]5O[C@H](CO)[C@@H](O)[C@H](O)[C@H]5O)[C@@H]4O)[C@@H]3O)[C@H](O)[C@H]2NC(C)=O)[C@H](O)[C@H]1NC(C)=O)C([*])=O
- H2O (WATER; mnx:WATER), H2O, charge 0, SMILES [H]O[H]
EC numbers: 3.2.1.130 (glycoprotein endo-alpha-1,2-mannosidase)

The same reaction in each source database:
- MetaCyc 3.2.1.130-RXN: GlcMan9(GlcNAc)2-[protein] + H2O => Man8(GlcNAc)2-[protein] (isomer 8A1,2,3B1,2) + alpha-D-glucosyl-(1->3)-alpha-D-mannose
- ModelSEED rxn42687: H2O + GlcMan9GlcNAc2-proteins = Glcalpha1-3Man + Man8-GlcNAc2-protein-A123B12
